Curated chemical-gene interactions, Comparative Toxicogenomics Database
Organism: Micropterus salmoides

The compound results in increased expression of mRNA:
- CYP1A (PMID 15288539)

The compound results in decreased expression of mRNA:
- ZRP (PMID 15288539)

Compound: Industrial Waste (MeSH D007220)
